Regulator: ZRANB2 (zinc finger RANBP2-type containing 2)
Species: Homo sapiens
Database: CollecTRI2
Regulator class: candidate transcription cofactor
Content: signed links from curated resources and from text mining of abstracts (ExTRI2); counts in brackets are statements of an increase or a decrease

Repressed targets (1):
- BMP1 (bone morphogenetic protein 1): ExTRI2; PMID 22021003

Targets with no sign in the literature, given a positive sign by the database's default rules (13):
- ACAP1 (ArfGAP with coiled-coil, ankyrin repeat and PH domains 1): ExTRI2; PMID 23666063
- CABP4 (calcium binding protein 4): ExTRI2; PMID 23666063
- CAPN10 (calpain 10): ExTRI2; PMID 23666063
- DRD2 (dopamine receptor D2): ExTRI2; PMID 26347318
- OR4C6 (olfactory receptor family 4 subfamily C member 6): ExTRI2; PMID 23666063
- REN (renin): ExTRI2; PMID 11903312
- SALL1 (spalt like transcription factor 1): ExTRI2; PMID 23666063
- SMARCC2 (SWI/SNF related BAF chromatin remodeling complex subunit C2): ExTRI2; PMID 23666063
- SPATA13 (spermatogenesis associated 13): ExTRI2; PMID 23666063
- ST18 (ST18 C2H2C-type zinc finger transcription factor): ExTRI2; PMID 23666063
- TRA2B (transformer 2 beta homolog): ExTRI2; PMID 35764259, 32274925
- ZNF263 (zinc finger protein 263): ExTRI2; PMID 23666063
- ZP2 (zona pellucida glycoprotein 2): ExTRI2; PMID 23666063
